MNXR135317: GDPmannose:chitobiosyldiphosphodolichol alpha-D-mannosyltransferase

Reaction: GDP + alpha-D-Mannosylchitobiosyldiphosphodolichol = Chitobiosyldiphosphodolichol + GDP-alpha-D-mannose
Not balanced or not checked.
EC numbers: 2.4.1.-

The same reaction in each source database:
- ModelSEED rxn06656 (GDPmannose:chitobiosyldiphosphodolichol alpha-D-mannosyltransferase; R04331): GDP-mannose + Chitobiosyldiphosphodolichol = GDP + alpha-D-Mannosylchitobiosyldiphosphodolichol
